# SIN4 regulon

Organism: Saccharomyces cerevisiae S288c
Source: YEASTRACT+
Targets: 2230 genes: 0 with DNA binding evidence, 2230 with expression evidence, 0 with both
Sign: positive means that the factor raises the gene's expression

Microarray analysis - WT vs TF Deletion (indirect evidence; Reimand 2010, PMID 20385592). Strain BY4741; S288C; R1158. Condition: Standard YPD conditions Dataset ewxtracted from The Longhorn Array Database (LAD). Transcription factor gene deletion. Genes negatively regulated (850):
YAL065C, YAL064W-B, YBR090C, TIM12, RXT2, YBR096W, MMS4, SND3, CMD1, YSA1, MRPL36, TFC1, MEC1, YBR137W, YBR144C, YSY6, ARL1, POP7, SEC66, MBA1, RPL21A, AIM4, DER1, YBR206W, OM14,
MRPS5, DUT1, SRB6, MTC4, RIB5, POP4, SHG1, TAE1, SDH8, YBR277C, YBR292C, HMLALPHA2, HMLALPHA1, FYV5, PEX34, KCC4, BUD3, CWH36, YCR018C-A, PET18, HTL1, YCR022C, RIM1, RPS14A, TAH1,
IMG2, AHC2, OCA4, HMRA2, AAD4, MFG1, OST4, YDL228C, SNF3, ENT1, ARF2, RPL35B, RDI1, RPP1A, RPL31A, YET3, NPC2, MRP10, GPM2, ERP3, ATP16, YRB1, PSF1, ATG31, RSM10,
DBF4, UBC5, PAA1, TVP15, MRX14, YDR124W, YCF1, RUB1, YDR154C, CWC15, TAF10, UBC1, SDH4, CSN9, CAB5, UME6, YDR222W, HTB1, HTA1, ADK1, PMP3, PHM6, DPP1, MGP12, MHR1,
ATP5, CFT1, GPI11, CPR5, PFU1, SRB7, MCM21, TIM11, YCG1, YDR327W, MSN5, FCF1, HXT7, HXT6, YDR344C, CNL1, FRQ1, ATP17, LSM6, NKP1, RPB7, STE14, YDR413C, YDR426C, RPN9,
YDR445C, TSA2, MFA1, MRPL28, SDC1, VPS3, SMT3, GRX2, API2, SNU13, YEL014C, VAB2, NOP16, NTF2, PRE1, CHZ1, MXR1, ERG28, ISD11, RPL34A, HMF1, PET117, GPP2, AIM10, RPL23B,
SPT15, SPI1, BUR6, SPT2, GCG1, YFL063W, SEC53, YPT1, EPL1, SMX2, HSP12, AUA1, RPL29, KEG1, KGD4, BRR6, KAP114, EMC4, VID30, MTC3, SDT1, BOL2, YGL214W, EMP24, YGL199C,
DSD1, HOS2, YGL193C, COX13, YGL188C, COX4, YGL182C, HUR1, YIP5, RCK1, LYS5, MRM2, RPS2, YGL109W, KXD1, ERV14, ALG13, AGA2, RPL24A, BIL2, ERP6, YGR016W, THG1, GSC2, ACB1,
ORM1, ERG25, YGR069W, UPF3, PRP38, SLX9, RRP46, VMA21, CLD1, YGR122C-A, PEX4, PRE9, RPL24B, PSD2, TIM13, YGR182C, QCR9, TRX2, YGR219W, MRPL9, SOL4, RIE1, PUP2, SLH1, ERV29,
DFP4, ECM34, RPS20, QCR10, TIM10, RPL27A, DIA4, YHR022C, MYO1, MED6, PPE1, STE12, KIC1, LSM12, CIA2, NSG1, RPL42B, REC104, MPC2, CTR2, SVP26, AIM46, RPN10, FLO5, YIL165C,
SMU2, COA1, MLP2, RPL40A, REV7, VHS2, TAO3, NUP159, DPH1, YIL102C, AIM19, YIL058W, RPL34B, DFG10, APQ12, EMA17, EMC5, SNL1, EST3, BET1, CFD1, MET28, FLO11, SEC11, HYR1,
YJL218W, GON7, ASG7, QCR8, YJL152W, SMT1, TIM17, ALB1, PHO86, PHS1, MRPL49, YJL009W, SYS1, COX16, PRE3, TMA22, LSM8, YJR023C, VPS55, CYC1, RPA12, OPI3, BNA2, TMH11, STE18,
YUH1, RSM26, CPA2, ILM1, XPT1, MET5, IML1, MGM101, YJR157W, SOR1, YJR162C, LOS1, ACP1, MTR2, MRPL38, YKL169C, YKL153W, MCR1, SDH3, SBA1, YKL111C, CWP1, MDH1, YKL076C, YNK1,
YKL066W, YET1, YKL053W, VPS24, GPX1, ATP7, CCE1, MRT4, CAP1, SFT1, MRP17, DID4, MET14, VPS51, GMH1, SPO14, YKR047W, TVP38, RPL40B, PCK1, COF1, YBT1, RNP1, UBI4, TEN1,
BRE2, RSC58, YLR036C, COX12, RIC1, NFG1, TRX1, STU2, IES3, RPL22A, BUD28, PER33, SND2, LAM6, BUD20, SRL2, HRT3, YLR101C, LCL2, REA1, AHP1, AVL9, TML25, DCN1, ZRT2,
SLX4, YLR140W, RRN5, RMP1, SMD3, PEP3, GID11, RNH203, ASP3-1, ASP3-2, ASP3-3, ASP3-4, SHH4, UPS2, APS1, YLR171W, TAG1, TFS1, VTA1, SWI6, YLR184W, PEX13, PBA1, YKE2, COQ9,
QRI5, HRD3, CLB4, ATG38, COA4, RSA3, ADY4, BNA5, EST1, LIP2, VPS34, SSP120, LCB5, VPS63, YPT6, RPS28B, NEJ1, BOP2, YLR269C, CMG1, PUT7, NNT1, YLR287C, GUF1, COQ11,
YLR294C, ATP14, YHC1, YLR302C, UBC12, IMH1, SPH1, PEX30, RPL38, REC102, NIT3, ATG33, GRX8, RPS22B, REH1, ATP10, COX8, YLR400W, BER1, CDC73, SPP382, TSR2, SEC39, YML108W, URA5,
SEC65, NUP188, RAD10, RPM2, YML090W, YML083C, ATP18, CPR3, BET5, WAR1, RPL6A, COG8, ORC1, TEM1, MFT1, PIF1, SML1, CYB2, YML053C, RSE1, SRC1, RAD52, RCF1, TSA1, YML6,
ERV25, RAD33, MRPL39, TRM12, GLO1, CDC5, AIM34, MVP1, TAF4, YMR007W, PLB1, SOK2, STB4, MSS1, TAP42, RSF1, YMR031W-A, RCH1, YET2, ARA2, YMR046W-A, SOV1, AVO2, TVP18, IRC21,
YMR086C-A, PDL32, YTA12, YMR090W, MTG1, ATP25, MED11, SPC24, YMR119W-A, PKR1, POM152, DPI35, JLP2, ERG29, CIN4, LDO16, SWP1, IMP1, YIM2, YMR153C-A, PAI3, SSO2, ADD37, MRPS17, GCV2,
MRPL24, ICY1, VTI1, INP1, YMR206W, SCJ1, ORA1, TAF9, HOR7, TIF11, RRN9, URA10, PRM15, ATR2, GPI12, YKU70, GOT1, YMR294W-A, LIP1, DYN3, UBP15, YMR304C-A, GLC8, RPD3, RFA2,
STB1, RPL18B, MID1, RFC3, YNL285W, MRPL10, MET2, YNL276C, SEC2, YNL266W, ORC5, LTO1, ATX1, MRPL17, RAD50, PDR16, URE2, YNL228W, JJJ1, SQS1, VID27, MRX7, YNL208W, GCR2, YNL195C,
YNL194C, RHO5, YNL171C, BNI5, YNL165W, IBD2, RIA1, RPL42A, YGP1, NSG2, CUZ1, YNL150W, PGA2, EAF7, FPR1, TOM22, SPC98, NOP15, YAF9, POL1, OCA1, NST1, SWS2, MTQ1, ARP5,
OCA2, POR1, SNI445, YNL043C, BOP3, BDP1, GPI15, IDH1, HHT2, HHF2, YNL011C, IDP3, LST8, DOM34, ATO2, MRPL50, TRM112, YNR048W, POP2, ESF2, YNR061C, YNR077C, AAD15, FRE7, DCP1,
CDC33, HRT1, VPS68, RPL25, RPS19A, RRI2, HMI1, TRM10, SDH5, NUF2, INP54, CRT10, DDR2, YOL050C, RRT8, YOL035C, SMC5, SIL1, MIM1, YOL024W, TLG2, HTZ1, RPB11, PFA4, IZH2,
DNL4, TSR3, YOR008C-A, YOR015W, ERP4, STI1, CUE5, YOR050C, VHS3, ATX2, DIA2, TCB1, PTC5, TMA46, MSB1, PEX27, LIP5, YOR200W, HIS3, RPB10, MGM1, STE4, SPR2, AIM41, RUD3,
YOR218C, YOR225W, MGE1, DFR1, MET7, SSP2, ESA1, DGA1, ENV9, NAT5, OSW1, HNT3, RPN8, GPN2, RBL2, YOR268C, HEM4, RFM1, FSH3, PLP2, YOR282W, RDL1, RRP36, UAF30, YOR300W,
CPA1, ISW2, HSH49, SNC2, YOR331C, VMA4, YOR342C, PYK2, SOG2, CIR2, SNX3, PRE10, YOR364W, RPS12, FIT2, YRF1-7, ATP15, KAR9, PLC1, KEL3, APM1, BBP1, RPL36B, VMA11, YPL229W,
CHP1, SAR1, YPL216W, LEA1, NIP7, SRP72, PGC1, AFT2, CSM4, RPL7B, OXR1, PRM3, MIY2, POS5, RTC6, CTI6, CBC2, CUP9, REV3, SET6, MLH3, YPL150W, PPT2, RPL33A, MKK2,
RDS2, COX11, TAF14, SPC29, MRP51, YPL108W, INA17, MGR2, SEC62, RPS6A, RPL21B, ATP4, YPL071C, CWC27, GRX5, LEE1, MNN9, ELC1, SSN3, YPL039W, YPL035C, SKS1, RMI1, ULP1, CTF19,
IRC15, MRPS16, TAF3, RET3, NCR1, SNF8, YPR002C-A, MRX21, YPR012W, DSS4, ATP20, CCL1, YOP1, ERV2, IRC16, YPR039W, RPL43A, YPR044C, MSF1, YPR050C, MAK3, NHP6A, YPR059C, JID1, FCY1,
YPR063C, ISA2, HOS1, SPE3, LTP1, YPR147C, AIM2, BOL3, YAL045C, GCV3, POP5, FUN14, KIN3, YAR070C, YBL094C, SCS22, TEL1, YBL070C, PRX1, IAI11, ERD2, RPL19B, PIM1, POP8, ACH1,
HTA2, ECM15, HHF1, YBR012C, YBR013C, SCO2, OLA1, YBR027C, PDX3, YBR051W, RFS1, YBR062C, CNM1, TIP1, ECM8, SLM4, UBC4, ICS3, YJL067W, DLS1, LAS21, LOG1, YJL032W, YBR219C, YIL080W

Microarray analysis - WT vs TF Deletion (indirect evidence; Reimand 2010, PMID 20385592). Strain BY4741; S288C; R1158. Condition: Standard YPD conditions Dataset ewxtracted from The Longhorn Array Database (LAD). Transcription factor gene deletion. Genes positively regulated (1380):
YBR089W, PHO3, PBY1, YMC2, YBR113W, TKL2, TEF2, GRS1, VMA2, CCZ1, ATG42, MAK5, SUP45, ADH5, APD1, CNS1, AMN1, TOS1, SSE2, NPL4, YBR174C, EHT1, YBR178W, SMP1, YPC1,
RIM2, PGI1, BEM1, MCM7, NGR1, MET8, SDS24, HPC2, TDP1, PBP2, ARC40, AAG1, ERT1, VVS1, ALG7, GPX2, ISW1, RRT2, ENP1, HIS7, ARO4, SHM1, TSC10, SLM6, CHK1,
PAF1, SSH1, APE3, YBR287W, PHO89, MAL33, COS2, CHA1, VAC17, PRD1, KAR4, SPB1, PBN1, LRE1, KTA1, EMC1, MGR1, PDI1, YCL041C, GLK1, SRO9, HIS4, RNQ1, NFS1, GBP2,
ILV6, STP22, PGK1, YCR013C, RBP95, YCR023C, FEN2, SYP1, ELO2, PHO87, YCR043C, PER1, RRT12, BUD23, YCR049C, ARE1, ACL1, RSC6, THR4, BUD31, HCM1, CPR4, RSA4, SOL2, PAT1,
PTC6, TUP1, ABP1, GIT1, EMA35, RDS1, YDL242W, YDL241W, BRE4, SHS1, HEM3, GGC1, SEC31, VMA1, DLD2, AIR2, PAR32, SFA1, CDC9, RPC53, RPN5, COP1, YDL144C, CCT4, BPL1,
RPP1B, YDL129W, VCX1, PCL2, CDC48, SNA4, YDL118W, CYK3, TRM3, NSE4, POL3, GET3, RPN6, YDL096C, PMT1, PMT5, RAM1, ASM4, LUC7, SUB2, THI3, MDH3, BDF2, SYO1, PBP4,
NAT1, YDL038C, BSC1, GPR1, SLM3, DBP10, ARP2, MRX9, DIA3, YDL023C, GPD1, RPN4, NOP1, YDL012C, MCD1, SOK1, RPL4B, YDR015C, KCS1, GCV1, YDR029W, MRH1, ARO3, ENA2, TPI1,
CDC34, PST1, LCB2, OCA6, IPT1, TPS2, SED1, ILT1, RLI1, GIS1, ARX1, TMS1, TRS85, YDR112W, VBA4, TRM1, INO2, SAC6, CCW22, PEX7, SAN1, YDR149C, CTH1, ENT5, CPR1,
HOM2, SAC3, ACL4, CDC37, HSP42, NGG1, SAS4, CDC1, PLP1, UPS3, SND1, YDR187C, CCT6, RVB1, NUP42, YDR193W, MSS116, MSC2, MSS4, GCD6, TCP1, UPC2, MFB1, GTB1, CRF1,
RTN1, LYS4, SEC26, SNU56, BUD26, AMD2, PAM1, MET32, EXG2, AKR1, HEL2, CIA1, MSW1, YDR269C, YDR274C, RTT103, YDR290W, SRP101, SSD1, BFR2, PRO1, PMT7, SUM1, SSF2, RAD34,
SWA2, ASP1, UTP4, YSP2, PEX3, UBX5, GPI8, YDR338C, YDR341C, SVF1, PAL1, TRR1, ESC2, DXO1, VPS74, BCS1, ARO10, RPP2B, ATO3, EFT2, RVS167, SAC7, UBA2, RPT3, UTP5,
HPT1, DIT1, HKR1, ARO80, TIF35, YDR431W, NPL3, YDR433W, GPI17, PPM1, PPZ2, GPI19, YDR444W, ADA2, PPN1, NHX1, HEH2, TLG1, TRS31, SNF1, KRE2, VPS72, PUF6, ITR1, SAM2,
PSP1, GNP1, GRH1, SPS1, HLR1, HSP31, YRF1-1, DLD3, HXT13, SIT1, PRB1, PCM1, AFG1, FRD1, GLY1, YEL045C, GTA1, GDA1, UTR2, CYC7, RAD23, SPF1, BUD16, PXP1, EDC3,
VAC8, GLC3, WBP1, MNN1, PMI40, NUG1, PAC2, TIR1, GPA2, RPN3, SRB4, GCD11, ARB1, GLN3, SAH1, MEI4, TPA1, HOM3, HIS1, FCY2, RNR1, ALD5, PTP3, AIM9, ILV1,
TRP2, RPS8B, SSA4, KAP123, SWI4, TMN3, SHO1, AVT6, YER119C-A, SCS2, GLO3, DSE1, RSP5, NSA2, EMP65, COX15, UBP5, FTR1, LSM5, UBP3, YER152C, OXA1, MYG1, PAB1, DNF1,
BCK2, RAD3, BRR2, TMT1, PDA1, YER189W, YRF1-2, YFL067W, YFL066C, YFL064C, COS4, SWP82, RGD2, TUB2, RPO41, MOB2, MIL1, RIM15, YFL032W, HAC1, STE2, BST1, BUD27, FRS2, LPD1,
MDJ1, YFL015C, CDC4, BLM10, VTC2, DEG1, NIC96, GCN20, UBP6, IOC3, YFR018C, ATG18, LSB3, HIS2, ECO1, CDC14, PTR3, SMC2, RPL2A, PHO4, DUG1, CNN1, RMD8, PRE4, HXK1,
YFR054C, YFR056C, IRC7, FZF1, HXK2, PDE1, RAI1, GUS1, YGL239C, CSE1, YGL235W, ADE57, VRG4, EDC1, YGL217C, NCS6, SPT16, YGL204C, IME4, XRN1, ROK1, SUA5, FLC3, SEC27, CEG1,
PRP43, COQ8, SLD3, TAF6, RMD9, ARC1, LSG1, USE1, SRM1, VPS45, PAN2, MAD1, SCY1, MIY3, DBP3, HNM1, SGF73, ALG2, PYC1, PKP2, SDS23, OLE1, TYW3, TIF4632, RPT6,
HEM2, OCH1, MIG1, RPL30, SCW11, CWH41, TRP5, PGD1, PIB2, STT3, ATE1, KAP122, PUF4, ERG4, MPO1, PMA1, BRP1, CDH1, ERG26, EFM5, PEX31, TFG2, NMA2, SNU71, VMA7,
MTL1, YGR025W, IMO32, KSS1, BUD9, YGR054W, MUP1, RSC1, ADE6, YGR067C, ART5, PAC10, YGR079W, PIL1, PDC6, UTP22, PRP31, DRN1, VAS1, VOA1, CLB1, YGR111W, SHY1, YGR114C, YGR115C,
YGR117C, NUP57, MEP1, YGR122W, PPT1, ASN2, VSB1, CAF130, LSB1, VPS62, BTN2, SKN1, ENP2, CYS4, CHO2, NSR1, YGR160W, TIF4631, GTR2, TRS65, RBG2, ERG1, YGR176W, ATF2, PBP1,
RNR4, TYS1, HGH1, HIP1, PDX1, YPP1, PMT6, ELP2, ADE3, SER2, YGR210C, ZPR1, CRM1, YHB1, PFK1, YAP1802, YGR242W, ENO1, COQ6, YGR259C, TNA1, APL6, BUD32, SAY1, MES1,
YGR265W, HUA1, TAF1, RNH70, CAB4, SCW4, BGL2, ZUO1, IMA1, PAU12, YHL050C, YHL049C, COS8, EFM1, CBP2, SBP1, RPL8A, GUT1, OCA5, RIM101, RIM4, AIM17, YHL017W, YHL012W, ETP1,
YHL008C, STE20, YHL005C, MRP4, HSE1, NEM1, GPA1, ERG11, YSC84, ARG4, DED81, YHR020W, MAS2, THR1, RPN1, SLT2, RRM3, NCP1, DDE1, YHK8, PAN5, SSZ1, RRP3, TRM5, PCL5,
OSH3, QNS1, YHR078W, SAM35, IPI1, MSR1, SBE22, GGA2, YHR112C, APE4, BZZ1, DMA1, TOM71, SET1, FUR1, ARP1, YHR131C, YCK1, CHS7, DSE2, CRP1, SKG6, PEX28, SPO12, CDC23,
MTG2, ATG7, ENO2, STB5, OYE2, GPI16, ERG9, LNP1, MDM31, UTP9, RIX1, PPX1, RPS4B, MNL1, SCH9, SKN7, BAT1, YHR214W, IMD2, YHR218W, YHR219W, YIL177C, CSS1, SUC2, GUT2,
MCM10, SLN1, PAN6, SSL2, CCT2, YIL141W, AXL2, TMA108, ASG1, MET18, KGD1, SIM1, QDR2, HIS5, SDP1, SEC24, YIL108W, MOB1, LYS12, UTP25, ICE2, SDS3, CAB2, THS1, RCI37,
RPN2, YIL067C, GPP1, PCL7, SYG1, AGE2, TED1, CKA1, BCY1, SSM4, YKE4, TIM44, FAF1, BAR1, FAA3, EPS1, SGN1, AIM21, DJP1, STS1, SQT1, YVH1, LYS1, YIR044C, PAU1,
OPT1, PRP21, ACO2, PHO90, ELO1, YJL195C, MNN11, SWI3, CPS1, SET2, TPK1, PIR5, HSP150, CIS3, TIF2, GCD14, MTC1, RPE1, ASF1, CCT7, GZF3, PRM10, YJL107C, GSH1, RNR2,
CCT3, VTC4, NOP9, CCT8, OST1, AVT1, SUI2, TDH2, PEX39, YJR015W, ILV3, RBH2, SSC1, TAH11, KCH1, PTK2, CCT5, LIA1, YJR071W, NPA3, MOG1, CDC11, MIR1, URA8, ECM27,
ABM1, STE24, ATP2, RPS5, YJR124C, VPS70, YJR128W, MNS1, NMD5, SGM1, TTI2, HIR3, PMT4, HMS2, YJR149W, DAN4, PGU1, HXT16, YKL223W, SRY1, URA1, UBA1, EMC3, MNN4, PTK1,
MST1, DPH2, LOT5, FAS1, PRS1, RPL17A, LST4, ZRT3, SNU114, PIR1, PIR3, APE2, GPM1, AVT3, TGL1, APL2, RMA1, PGM1, RRN3, DGR2, OAC1, ABF1, KTI12, HAP4, AAT1,
GFA1, YPF1, CWP2, MBR1, BUD2, CAB3, TEF4, VMA5, DHR2, MUD2, LHS1, STB6, OSI1, NUP100, MNR2, FBA1, NUP120, ANR2, DCW1, PHD1, PTM1, YKL036C, UGP1, TUL1, TTI1,
IXR1, MAE1, TFA1, CDC16, SWD2, PUT3, UFD4, LAC1, AUR1, RSC4, FOX2, YKR012C, PRY2, MIC60, YKR018C, ALY1, DBP7, GCN3, SPC34, KAE1, UTH1, YKR045C, NAP1, TRM2, TIF1,
OAF3, YKR070W, YKR073C, YKR075C, MSA2, NUP133, TGL4, PTR2, ESL2, YLL066C, JLP1, YCT1, FRE6, RPL8B, FPS1, GRC3, FRA1, PAU17, SSA2, KNS1, COX19, DPS1, SOF1, PSR1, DRS1,
MMM1, DNM1, NOC3, PPR1, MEU1, YEH2, AAT2, ADE16, RPL15A, YLR041W, PDC1, FRE8, SHM2, FRS1, RPL10, YLR076C, SIC1, EMP70, ARP6, GEP5, ICT1, CCW12, HOG1, YPS1, PDC5,
NHA1, STM1, ACS2, YLR162W, CBF5, RFX1, YLR179C, SAM1, NCW2, NOP56, ENT2, TUB4, FRE1, THI7, MAP1, CDD1, YEF3, HSP60, YLR278C, CTS1, GCD7, ECM38, ACO1, JIP3, MID2,
VRP1, YLR338W, YLR339C, RPP0, FKS1, KAP95, DIC1, YLR349W, TAL1, ILV5, RSC2, ADE13, SEC61, YLR379W, CSR1, STE23, AFG2, SKI2, UTP21, INA1, URA4, MAG2, CRN1, IMD3, ECM30,
CAR2, ECM7, RPL6B, FPR4, LEU3, SST2, YLR458W, YLR462W, YLR463C, YLR464W, YLR465C, YRF1-4, YRF1-5, YML133C, ERG13, PGA3, PHO84, NAB6, ATR1, VAN1, TAF8, ALO1, HMG1, FPR3, IMD4,
GSF2, YMD8, USA1, YML018C, PPZ1, TRM9, SPT5, YAP1, PLB2, MRPL3, HOF1, MSN2, MCM1, NAT4, SEC14, NAM7, YMR085W, AIP1, UTP15, MUB1, ILV2, MGR3, ASC1, ADE17, RPL15B,
NDE1, PAH1, HSC82, GYL1, TOM40, PFK2, GAS3, GUA1, FSH2, RNH1, ZRC1, FAA4, RSN1, DSK2, PRC1, ADH2, GAS1, NIP1, DIA1, PEX6, EGT2, VNX1, MCK1, TOS6, RIM21,
SEC21, LYP1, CRS1, SLA2, ZWF1, LAP3, YNL235C, YNL234W, ADE12, SSB2, SPS18, YNL190W, AAH1, NCS2, DMA2, DBP2, AVT4, TCB2, MKT1, MKS1, MSK1, FKH2, SUN4, AQR1, VAC7,
MSG5, HDA1, YNL019C, PHO91, YNR014W, SMM1, ACC1, COQ2, YNR042W, MVD1, PET494, LYS9, NOG2, HOL1, MNT4, DSE4, ENB1, HPF1, RRP40, MDH2, TRM13, HRP1, SHR5, WSC3, ITR2,
SDD3, ADH1, IRA2, MDM20, THP1, MET22, GPD2, YOL057W, NOP12, RPP2A, YOL037C, YOL036W, MSE1, LAG2, TOS7, PLB3, RCL1, SIN3, TIR4, STD1, TMC1, YOR055W, NOB1, ASE1, RPL3,
GYP1, NRT1, OST3, YVC1, YOR097C, PIN2, YOR105W, INP53, YOR131C, IDH2, YOR139C, RPB2, SEY1, THI72, MCA1, YOR199W, DED1, STE13, WTM1, ABP140, SRL1, CLP1, TRE2, RPT4, HRK1,
VPH1, SNF2, YOR309C, NOP58, YOR318C, PMT3, MRS2, ALA1, MNE1, PRT1, NDD1, ALD4, GDH1, ATF1, YOR385W, ERR2, FEX2, MDL2, FUM1, THI21, YPL245W, HSP82, YPL238C, SUI3, NSL1,
FAS2, NEW1, FLC1, RKM1, TYW1, TPK2, PPQ1, KES1, UME1, YPL136W, RPL5, TBF1, NAN1, BEM3, CAR1, SSE1, SYH1, NOG1, SEC16, BRO1, ALD6, SUR1, DIG1, CAM1, YPL044C,
PMA2, SVL3, TRM44, SUV3, MET12, VTC3, SWI1, HST2, AIM45, RPA135, TIF6, HTS1, GLN1, VMA13, TIP41, TIF5, TKL1, OPY2, YPR076W, ISR1, URN1, PIN3, KRE6, BDH2, BDH1,
FLC2, OAF1, GEM1, PTA1, ERV46, CDC24, CLN3, CDC19, RBG1, FUN19, PRP45, GIP4, MAK16, PMT2, CCR4, FUN30, TPD3, DEP1, CYS3, SSA1, EFB1, NUP60, SWD1, RFA1, DFP1,
MST28, YAT1, SWH1, YAR064W, PHO11, YAR075W, YBL113C, YBL112C, YBL111C, SEA4, YBL100C, ATP1, BNA4, MAP2, ALG3, YBL081W, ILS1, RPS8A, AST1, PRS4, PTC3, PIN4, FUI1, HEK2, PET9,
NCL1, SCT1, SLA1, RER2, COQ1, GPI18, RCR1, UGA2, MNN2, YPK3, CDS1, RKM3, RPL4A, CSG2, ATP3, QDR3, TCM62, RPS11B, ORC2, BAP2, TAT1, YBR071W, PFF1, ECM33, RPG1,
TEC1, IST2, KHA1, TOK1, GWT1, TRL1, YJL086C, EXO70, TAX4, SCP160, PRY3, ARG2, UTP18, YJL068C, NUP82, PEP8, TDH1, IRC8, GYP6, MHP1, NSP1, NUP192, KAR2, HCA4, YAR009C,
YDR034C-C, YDR098C-A, YDR170W-A, YDR210C-C, YDR210W-A, YDR316W-A, YDR365W-A, LYS20, IMP21, YER138C, YER137C-A, YER159C-A, YGR038C-A, YAR010C, YGR027W-A, YGR161C-C, YJR027W, YJR028W, YJR026W, LYS21, YLR035C-A, YLR157C-A, YLR227W-A, YLR256W-A, YLR410W-A,
YML040W, YMR045C, YNL284C-A, YNL054W-A, YOL103W-B, YOL103W-A, YOR142W-B, YOR192C-A, YOR343W-B, YOR343W-A, YPL257W-A, YPR137C-A, YBL005W-A, YBR012W-A, YBL101W-A, AAP1, YCL020W, YDR261W-A, YFL002W-B, YGR161W-A, YGR161W-B, YHR214C-B, YHR214C-C, YJR029W, YML045W-A,
YMR046C, YMR050C, YMR051C, YOR192C-B, YPR158W-B

Systematic name: YNL236W
Product: Sin4p
